Reaction: ATP + L-Homoserine <-> ADP + O-Phospho-L-homoserine (SABIO-RK)

Arabidopsis thaliana: homoserine kinase (EC 2.7.1.39), HSK (Q8L7R2). Source: Identification of the gene encoding homoserine kinase from Arabidopsis thaliana and characterization of the recombinant enzyme derived from the gene (PMID 10562426).
  - ATP + L-Homoserine => O-Phospho-L-homoserine + ADP; activated by Mg2+, K+; recombinant; pH 8.5, 37 °C; concentration(L-Homoserine) 0 to 0.003 M, specific enz. activity 5.15e-05 ± 4.167e-06 mol s^-1 g^-1, Km(ATP) 0.00032 M, concentration(K+) 0.007 M, Km(L-Homoserine) 0.4, concentration(ATP) 0 to 0.004 M, concentration(Mg2+) 0.01 M
Escherichia coli: homoserine kinase (EC 2.7.1.39), thrB (P00547). Source: Substrate specificity and identification of functional groups of homoserine kinase from Escherichia coli (PMID 8973190).
  - ATP + L-Homoserine => ADP + O-Phospho-L-homoserine; rate law Michaelis-Menten; recombinant; 30 °C; kcat 18.3 ± 0.1 s^-1, kcat/Km(L-Homoserine) 1.84e+05 ± 1.7e+04 M^-1 s^-1, concentration(ATP) 0.002 M, Km(L-Homoserine) 0.00014 ± 4e-05 M
  - ATP + L-Homoserine => O-Phospho-L-homoserine + ADP; rate law Michaelis-Menten; recombinant; 30 °C; Km(ATP) 0.00013 ± 1e-05 M, kcat 0.016 ± 0.002 s^-1
  - L-Homoserine + ATP => ADP + O-Phospho-L-homoserine; inhibited by L-Homoserine; rate law Substrate inhibition; recombinant; 30 °C; Ki(L-Homoserine) 0.0069 ± 0.0018 M, concentration(ATP) 0.002 M
  - ATP + L-Homoserine => ADP + O-Phospho-L-homoserine
  - ATP + L-Homoserine => O-Phospho-L-homoserine + ADP
  - L-Homoserine + ATP => O-Phospho-L-homoserine + ADP; inhibited by L-Homoserine
  - L-Homoserine + ATP => O-Phospho-L-homoserine + ADP
  - L-Homoserine + ATP => ADP + O-Phospho-L-homoserine
  - ATP + L-Homoserine => O-Phospho-L-homoserine + ADP; inhibited by L-Homoserine
  - ATP + L-Homoserine => ADP + O-Phospho-L-homoserine; inhibited by L-Homoserine
  - ATP + L-Homoserine => ADP + O-Phospho-L-homoserine; inhibited by O-Phospho-L-serine; rate law Inhibition; recombinant; 30 °C; Ki(O-Phospho-L-serine) 0.0027 M, concentration(ATP) 0.002 M
  - L-Homoserine + ATP => O-Phospho-L-homoserine + ADP; inhibited by 2-Amino-5-phosphonovalerate; rate law Inhibition; recombinant; 30 °C; concentration(ATP) 0.002 M, Ki(2-Amino-5-phosphonovalerate) 0.0104 M
  - ATP + L-Homoserine => ADP + O-Phospho-L-homoserine; inhibited by 2-Amino-3-(phosphonoethyl)thiopropionate; rate law Inhibition; recombinant; 30 °C; Ki(2-Amino-3-(phosphonoethyl)thiopropionate) 0.0003 M, concentration(ATP) 0.002 M
  - ATP + L-Homoserine => O-Phospho-L-homoserine + ADP; inhibited by L-Cysteine; rate law Inhibition; recombinant; 30 °C; concentration(ATP) 0.002 M, Ki(L-Cysteine) 0.00046 M
  - ATP + L-Homoserine => O-Phospho-L-homoserine + ADP; inhibited by L-Threonine; rate law Inhibition; recombinant; 30 °C; concentration(ATP) 0.002 M, Ki(L-Threonine) 0.0003 M
Methanocaldococcus jannaschii: homoserine kinase (EC 2.7.1.39), thrB (Q58504). Source: Archaeal shikimate kinase, a new member of the GHMP-kinase family (PMID 11114929).
  - L-Homoserine + ATP => ADP + O-Phospho-L-homoserine; rate law Sequential; recombinant; pH 8, 37 °C; Km(ATP) 0.000101 ± 7e-06 M, Km(L-Homoserine) 0.000188 ± 3.7e-05 M, concentration(L-Homoserine) 0.0001 to 0.005 M, concentration(unknown compound) 0.0002 to 0.02 mg/ml, Kd(ATP) 0.000475 ± 0.000112 M, kcat 28 ± 1 s^-1, concentration(ATP) 1.4e-05 to 0.00035 M